palmitoyl-CoA,ferrocytochrome-b5:oxygen oxidoreductase (6,7 cis-dehydrogenating)
KEGG reaction R12172

Equation:
Palmitoyl-CoA + 2 Ferrocytochrome b5 + Oxygen + 2 H+ <=> Sapienoyl-CoA + 2 Ferricytochrome b5 + 2 H2O

Compounds:
  H2O (C00001, H2O)
  Oxygen (C00007, O2)
  H+ (C00080, H)
  Palmitoyl-CoA (C00154, C37H66N7O17P3S)
  Ferricytochrome b5 (C00996)
  Ferrocytochrome b5 (C00999)
  Sapienoyl-CoA (C21943, C37H64N7O17P3S)

Substrate-product pairs:
  Palmitoyl-CoA / Sapienoyl-CoA (RC00917)

Pathways:
  Biosynthesis of unsaturated fatty acids (map01040)

Enzymes:
  1.14.99.26 2-hydroxypyridine 5-monooxygenase (EC 1.14.19.3)

Orthologs:
  acyl-CoA 6-desaturase (Delta-6 desaturase) (FADS2, K10226): human FADS2
